Target: DDX52
Organism: Homo sapiens
Identifier: Q9Y2R4
Protein name: Probable ATP-dependent RNA helicase DDX52

Regulation collected from pathway and interaction resources:
ATM (Serine-protein kinase ATM) acts on DDX52 [SPIKE; PMID 17525332]
Signalling regulators without a cited paper, each acts on DDX52: AURKB [PhosphoSite, iPTMnet]
FOXP3 (Forkhead box protein P3) regulates transcription of DDX52 [HTRIdb; PMID 20554955]
Phosphorylation at Ser22 by AURKB [PhosphoSite]

Intercellular roles and location: intracellular